Mt3 (MGI:MGI:97173)
Organism: Mus musculus
Type: Gene Ontology causal activity model

Annotated activities:
- Mt3 has metal ion binding [PMID 12130647]
- Mt3 acts causally upstream of or within intracellular monoatomic cation homeostasis [PMID 12130647]
- Mt3 acts causally upstream of or within negative regulation of neurogenesis [PMID 12130647]